(2R,3R)-3-methylornithinyl-N6-lysine (cpd24174) in ModelSEED biochemistry

formula C12H28N4O3, charge 2, mass 274.0; SMILES C[C@H](CC[NH3+])[C@@H]([NH3+])C(=O)NCCCC[C@H]([NH3+])C(=O)[O-]; InChIKey PBUWDBPUDWMXGC-KXUCPTDWSA-P

Synonyms: (2R,3R)-3-methylornithyl-N(6)-lysine; (2S)-2-ammonio-6-{[(2R,3R)-2,5-diammonio-3-methylpentanoyl]amino}hexanoate; (2S)-2-azaniumyl-6-{[(2R,3R)-2,5-diazaniumyl-3-methylpentanoyl]amino}hexanoate; (3R)-3-methyl-D-ornithinyl-Nepsilon-L-lysine; (3R)-3-methyl-D-ornithyl-N(6)-L-lysine; N6-[(3R)-3-methyl-D-ornithinyl]-L-lysine

KEGG C20278; MetaCyc CPD-14093; ChEBI 64643

Formed in:
- ATP + L-Lysine + (2R,3R)-3-methylornithine <=> ADP + Phosphate + H+ + (2R,3R)-3-methylornithinyl-N6-lysine (rxn23366)
- ATP + L-Lysine + (2R,3R)-3-methylornithine <=> Products of ATP breakdown + (2R,3R)-3-methylornithinyl-N6-lysine (rxn39966)
Consumed in:
- Acceptor + (2R,3R)-3-methylornithinyl-N6-lysine <=> NH3 + (2R,3R)-3-methylglutamyl-5-semialdehyde-N6-lysine + Donor-H2 (rxn23370)
- H2O + NAD + (2R,3R)-3-methylornithinyl-N6-lysine <=> NADH + NH3 + H+ + (2R,3R)-3-methylglutamyl-5-semialdehyde-N6-lysine (rxn39967)
- NAD + (2R,3R)-3-methylornithinyl-N6-lysine <=> NADH + NH3 + 2 H+ + Pyrrolysine (rxn47287)